SBML model, repository ICB-DCM/solverstudy: lee2

Compartments: compartment (size 1)

Species
- E: initial 0.00015; PR:000007294
- E_M: initial 0; PR:000007299; PR:000007294
- E_P2: initial 0; PR:000007294; PR:000007299
- E_P_1: initial 0; PR:000007294; PR:000007299
- E_P_2: initial 0; PR:000007299; PR:000007294
- M: initial 0; PR:000007299
- P: initial 1; PR:000007299
- P2: initial 0; PR:000007299
- T: initial 0; PR:000007299

Reactions
1. r1: E + P <=> E_P_1
   rate = compartment * (k1 * E * P - j1 * E_P_1)
2. r12: E + P2 <=> E_P2
   rate = compartment * (k7a * E * P2 - j7a * E_P2)
3. r14: E_P2 => E + T
   rate = compartment * k8a * E_P2
   EC 3.4.21.6, GO:0004252
4. r2: E_P_1 => E + M
   rate = compartment * k2 * E_P_1
   EC 3.4.21.6, GO:0004252
5. r5: E + M <=> E_M
   rate = compartment * (k3a * E * M - j3a * E_M)
6. r7: E_M => E + T
   rate = compartment * k4a * E_M
   EC 3.4.21.6, GO:0004252
7. r8: E + P <=> E_P_2
   rate = compartment * (k5 * E * P - j5 * E_P_2)
8. r9: E_P_2 => E + P2
   rate = compartment * k6 * E_P_2
   EC 3.4.21.6, GO:0004252

Parameters
j1 = 33.4; j3a = 0.185; j5 = 21.8; j7a = 2.66e-05; k1 = 91.8; k2 = 82.4; k3a = 151.5; k4a = 209.9; k5 = 5.16; k6 = 32.3; k7a = 4.7; k8a = 42.6